PIGN, phosphatidylinositol glycan anchor biosynthesis, class N (Homo sapiens)

Lipid-related gene in the LIPID MAPS Proteome Database (LMP003538). Gene ID 23556. UniProt O95427.

Synonyms: MCAHS; MCAHS1; MCD4; MDC4; PIG-N
Map Location: 18q21.33
EC Number: 2.-.-.-
Summary: This gene encodes a protein that is involved in glycosylphosphatidylinositol (GPI)-anchor biosynthesis. The GPI-anchor is a glycolipid found on many blood cells and serves to anchor proteins to the cell surface. This protein is expressed in the endoplasmic reticulum and transfers phosphoethanolamine (EtNP) to the first mannose of the GPI anchor. Two alternatively spliced variants, which encode an identical isoform, have been reported. [provided by RefSeq, Jul 2008]
Disease: Multiple congenital anomalies-hypotonia-seizures syndrome 1 (MCAHS1) [MIM
Function: Ethanolamine phosphate transferase involved in glycosylphosphatidylinositol-anchor biosynthesis. Transfers ethanolamine phosphate to the first alpha-1,4-linked mannose of the glycosylphosphatidylinositol precursor of GPI-anchor (By similarity). May act as suppressor of replication stress and chromosome missegregation. {ECO
Pathway: Glycolipid biosynthesis; glycosylphosphatidylinositol- anchor biosynthesis.
Similarity: Belongs to the PIGG/PIGN/PIGO family. PIGN subfamily.
Subcellular Location: Endoplasmic reticulum membrane {ECO
KEGG pathways: Glycosylphosphatidylinositol(GPI)-anchor biosynthesis; Metabolic pathways
Reactome pathways: Synthesis of glycosylphosphatidylinositol (GPI)
GO function: transferase activity (IEA)
GO process: cellular protein metabolic process (TAS); C-terminal protein lipidation (TAS); post-translational protein modification (TAS); preassembly of GPI anchor in ER membrane (TAS)
GO component: endoplasmic reticulum membrane (TAS); integral component of membrane (IEA); membrane (IDA)
Domains: Alkaline phosphatase-like, alpha/beta/alpha; Alkaline-phosphatase-like, core domain; GPI ethanolamine phosphate transferase 1; GPI ethanolamine phosphate transferase 1, C-terminal; Type I phosphodiesterase/nucleotide pyrophosphatase/phosphate transferase